PFA3, Pfa3p (Saccharomyces cerevisiae S288c)
============================================

Lipid-related gene in the LIPID MAPS Proteome Database (LMP007421). Gene ID 855390. UniProt P42836.

Synonyms: -
EC Number: 2.3.1.225
Catalytic Activity: Palmitoyl-CoA + [protein]-L-cysteine = [protein]-S-palmitoyl-L-cysteine + CoA.
Function: Palmitoyltransferase specific for VAC8. Palmitoylates VAC8 at one or more of its N-terminal cysteine residues, which is required for its proper membrane localization
Function: Palmitoyltransferase specific for VAC8. Palmitoylates VAC8 at one or more of its N-terminal cysteine residues, which is required for its proper membrane localization. {ECO:0000269 PubMed:16186255}.
Ptm: Autopalmitoylated.
Similarity: Belongs to the DHHC palmitoyltransferase family. PFA3 subfamily
Similarity: Belongs to the DHHC palmitoyltransferase family. PFA3 subfamily. {ECO:0000305}.
Similarity: Contains 1 DHHC-type zinc finger
Similarity: Contains 1 DHHC-type zinc finger. {ECO:0000255 PROSITE-ProRule:PRU00067}.
Subcellular Location: Vacuole membrane ; Multi- pass membrane protein {ECO:0000269 PubMed:14562095, ECO:0000269 PubMed:16186255}.
Subcellular Location: Vacuole membrane {ECO:0000269 PubMed:14562095, ECO:0000269 PubMed:16186255}; Multi- pass membrane protein {ECO:0000269 PubMed:14562095, ECO:0000269 PubMed:16186255}.
GO function: palmitoyltransferase activity (IDA); protein-cysteine S-palmitoyltransferase activity (IEA); zinc ion binding (IEA)
GO process: protein palmitoylation (IDA); vacuole fusion, non-autophagic (IMP)
GO component: fungal-type vacuole (IDA); fungal-type vacuole membrane (IDA); integral component of membrane (IEA); vacuolar membrane (IDA)
Domains: Zinc finger, DHHC-type, palmitoyltransferase